Type: complex
Organism: Homo sapiens

Curated causal relations that act on it:
- BMPR1A (Bone morphogenetic protein receptor type-1A) up-regulates the activity of [this complex] (indirect).
  Evidence (PMID 19620713; Mus musculus): The expression of CA-BMPr1A and CA-BMPr1B mRNA was confirmed by RT-PCR using appropriate primers to distinguish expression of the constitutively active receptors from endogenous BMP receptors; specific antibodies for these receptors were not available. However, the functional effects of their expression, i.e., phosphorylation of Smad1/5/8 and p38 MAPK, verify overexpression of the constitutively active receptors (Fig. 3B). Thus, their overexpression provoked a substantial rise in the phosphorylation of Smad1/5/8 and p38 MAPK, known downstream phosphorylated intermediates in the BMP signaling pathway (Fig. 3B) (16, 17).
- BMPR1A (Bone morphogenetic protein receptor type-1A) up-regulates the activity of [this complex] by phosphorylation.
  Evidence (PMID 8893010; Homo sapiens): Conversely, Smad1 and DPC4 formed a complex when the cells were stimulated with BMP4 but not with activin of TGF-beta.
- SKIL (Ski-like protein) down-regulates [this complex] by binding.
  Evidence (PMID 12419246; Homo sapiens): Ski also represses bmp signaling through interactions with smad4 and bmp-specific r-smads, smad1 or smad7
  Evidence (PMID 22298955; Homo sapiens): Ski also represses bmp signaling through interactions with smad4 and bmp-specific r-smads, smad1 or smad7
- SMAD6 (SMAD family member 6) down-regulates [this complex] by binding.
  Evidence (PMID 12857866; Homo sapiens): Smad6 also inhibits bmp signaling by forming a complex with smad1 and by interfering with complex formation between smad1 and smad4
- SMAD1 (SMAD family member 1) is a component of [this complex].
  Evidence (PMID 9436979; Homo sapiens): Bone morphogenetic protein (BMP) receptors signal by phosphorylating Smad1, which then associates with Smad4; this complex moves into the nucleus and activates transcription.
  Evidence (PMID 8893010; Homo sapiens): Conversely, Smad1 and DPC4 formed a complex when the cells were stimulated with BMP4 but not with activin of TGF-beta.
- SMAD4 (SMAD family member 4) is a component of [this complex].
  Evidence (PMID 9436979; Homo sapiens): Bone morphogenetic protein (BMP) receptors signal by phosphorylating Smad1, which then associates with Smad4; this complex moves into the nucleus and activates transcription.

Regulated entity: SMAD1/4
Identifier: SIGNOR-C85
Members: SMAD4, SMAD1